CDC40: innate immunity interactions
Curated in InnateDB. Organism: Homo sapiens.

- SUZ12 interacts with CDC40 (physical association). anti bait coimmunoprecipitation, epithelial cell, prostate gland, PMID 24457600; affinity chromatography technology, PMID 24457600